A KEGG ortholog group

## Functional classification
* KEGG Orthology (KO) > Brite Hierarchies > Protein families: genetic information processing > Ubiquitin system
* Enzymes > 2. Transferases > 2.3  Acyltransferases > 2.3.2  Aminoacyltransferases > 2.3.2.27  RING-type E3 ubiquitin transferase
* Ubiquitin system > Ubiquitin ligases (E3) > Single Ring-finger type E3 > Other single Ring-finger type E3

Name of this ortholog: transmembrane E3 ubiquitin-protein ligase
KEGG ortholog K23788
Symbol: TUL1, FLY1_2
EC: 2.3.2.27

## Genes in model organisms
* Saccharomyces cerevisiae (budding yeast): TUL1
* Arabidopsis thaliana (thale cress): AT2G20650, AT4G28370
* Schizosaccharomyces pombe (fission yeast): dsc1
* Oryza sativa japonica (Japanese rice): 4343316

## Cross-references
* COG: COG5540

## References
* Purnelle B et al. Analysis of an 11.7 kb DNA fragment of chromosome XI reveals a new tRNA gene and four new open reading frames including a leucine zipper protein and a homologue to the yeast mitochondrial regulator ABF2. Yeast 10:125-30 (1994) PMID:8203146
